Salicylic acid signaling

Organism: Oryza sativa
Source: Plant Reactome R-OSA-6788019

Salicylic acid (SA) is a small phenolic compound that could act as a phytohomone and/or a signaling molecule that effect plant immunity, specifically Systemic Acquire Resistance (SAR). Constitutive accumulation of SA is toxic to the plant and therefore biosynthesis and SA mediated regulation tightly controlled. The details of perception and signaling of SA signaling in Oryza sativa is being unraveled and several models are suggested. Here we depict multiple potential perception and signaling models which would be revised as more information become available.
References, PMID: 22353606, 25821454, 25628632, 25560880, 24919709, 23603961, 25426127, 24840293, 24528504, 16115061, 24617729, 22303280, 25538725, 25438793, 23373699, 23013464, 25623163, 21595875, 25033935, 25431577, 24093634, 24130197, 20924648, 25624395, 24744767, 24492469

Part of: Hormone signaling, transport, and metabolism

Steps, following the curated links (steps without a link are placed after those that make their inputs):

(1) CaM binds Ca2+
Inputs: Ca2+ + CaM
Outputs: CaM/Ca2+
Takes place in: cytosol
CaM is activated by binding to Ca2+
Where:
  CaM/Ca2+ = complex of Ca2+, CaM
Next: step 2

(2) Nuclear uptake of CaM/Ca2+
Inputs: CaM/Ca2+ [cytosol]
Outputs: CaM/Ca2+ [nucleoplasm]
Next: step 4

(3) CaM/Ca2+ binds CBP60a
Inputs: CBP60a + CaM/Ca2+
Outputs: activated CaM/CBP60a complex
Takes place in: nucleoplasm
Where:
  CBP60a = any of OS03G0823900, Os03g0436300
  activated CaM/CBP60a complex = complex of CBP60a, CaM/Ca2+
Next: step 5

(4) Formation of CaM/CBP60g/SARD1 complex
Inputs: CBP60g putative + CaM/Ca2+ + SARD1 putative
Outputs: activated CaM/CBP60g/SARD1 complex
Takes place in: nucleoplasm
CaMCa2+ binds to CPB60g and SARD1 to form a complex
Where:
  CBP60g putative = any of OS03G0778000, OS11G0668300, OS11G0669100, OS12G0547600, OS12G0556500, Os02g0177800
  SARD1 putative = any of OS01G0134700, OS09G0309200
  activated CaM/CBP60g/SARD1 complex = complex of CBP60g putative, SARD1 putative, CaM/Ca2+
Next: step 5

(5) Transcription of ICS1(Os09g0361500)
Outputs: ICS1(Os09g0361500)
Takes place in: nucleoplasm
Activators (+): activated CaM/CBP60g/SARD1 complex | EDS1/PAD4 complex | CPK5/Ca2+/WRKY complex
Negative regulators: activated CaM/CBP60a complex
activatedCaM/CBP60/SARD1 complex upregulate the transcription of isochorismate synthase
CBP60a bound to activated CaM negatively regulates ICS transcription
Several WRKY transcription factors are known to positively regulate ICS transcription, the Oryza WRKY genes here are orthologs of A. thaliana WRKYs that regulate ICS trancription and the Os orthologs putatively may have the same function.
EDS1-PAD4 complex upregulates ICS1 transcription
Where:
  EDS1/PAD4 complex = complex of PAD4/EDS1 (OS11G0195500), PAD4/EDS1 (Os09g0392100)
  CPK5/Ca2+/WRKY complex = complex of CPK5/Ca2+ complex, WRKY
  CPK5/Ca2+ complex = complex of CPK5, Ca2+
  CPK5 = any of OS04G0584600, OS02G0685900 (CPK5)
  WRKY = any of OS05G0565900, Os05g0583000, Os06g0649000 (WRKY28)
References, PMID: 25538725, 21595875

(6) Transcription of WRKY 45
Outputs: WRKY45 (Os05g0322900) (WRKY45-1)
Takes place in: nucleoplasm
Negative regulators: OsWRKY13 (Os01g0750100)
WRKY13 a transcriptional repressor negatively regulates transcription of WRKY45
References, PMID: 25624395

(7) Transcription of WRKY 13
Outputs: OsWRKY13 (Os01g0750100)
Takes place in: nucleoplasm
Activators (+): WRKY45 (Os05g0322900) (WRKY45-1)
WRKY45 a transcriptional activator positively regulates the transcription of WRKY 13
References, PMID: 25624395

(8) Transcription of WRKY42
Outputs: WRKY42 (Os02g0462800)
Takes place in: nucleoplasm
Negative regulators: OsWRKY13 (Os01g0750100)
WRKY13 a transcription repressor negatively regulates the transcription of WRKY42
References, PMID: 25624395

(9) Transcription of JAZ8 like
Outputs: JAZ8 like
Takes place in: nucleoplasm
Negative regulators: WRKY42 (Os02g0462800)
WRKY42 in rice is likely to downregulate the expression of JAZ8-like and other genes involved in Jasmonic acid biosynthesis and signaling.
Where:
  JAZ8 like = any of JAZ8 like (Os09g0401300) (TIFY6B), JAZ8 like (Os09g0439200) (TIFY10C), JAZ8 like (Os10g0392400) (TIFY11D)
References, PMID: 25624395

(10) proteosomal degradation of WRKY45
Inputs: WRKY45 (Os05g0322900) (WRKY45-1)
Takes place in: cytosol
WRKY45 is regulated by its ubiquitin mediated proteosomal degradation
References, PMID: 24093634

(11) NPR1/NH1 activated by SA and Cu2+
Inputs: Cu2+ + ST + OsNH1/NPR1 like (OS01G0194300)
Outputs: activated NPR1/NH1
Takes place in: cytosol
Inactive NPR1/NH1 and SA and Cu2+ activates NPR1/NH1 (NPR1/NH1 modification at Cys 521 and Cys 529)
It must be noted that there are conflicting reports on the validity of the hypothesis that NPR1 protein of Arabidopsis thaliana is a SA receptor, however, in both Arabidopsis and Oryza sativa NPR1 is directly implicated in SA signaling and Systemic Acquired Resistance in plant immunity.
Where:
  ST = salicylate
  activated NPR1/NH1 = complex of Cu2+, ST, OsNH1/NPR1 like (OS01G0194300)
References, PMID: 22699612, 22813739, 17172357, 24840293

(12) Nuclear uptake of activated NPR1/NH1
Inputs: activated NPR1/NH1 [cytosol]
Outputs: activated NPR1/NH1 [nucleoplasm]
Activated NPR1/NH1 moves to the nucleus

(13) TGA2/4 like binds activated NPR1/NH1
Inputs: activated NPR1/NH1 + TGA2/4 like
Outputs: TGA/activated NPR1
Takes place in: nucleoplasm
in the presence of SA activated NPR1 binds to TGA
Where:
  TGA2/4 like = any of OS03G0318600 (TGA2.2), OS01G0808100, OS07G0687700 (TGA2.1), OS01G0859500 (LG2), OS05G0443900, OS11G0152700 (TGAL4), OS12G0152900 (TGAL11)
  TGA/activated NPR1 = complex of activated NPR1/NH1, TGA2/4 like

(14) SSN2 binds TGA/activated NPR1
Inputs: SSN2 (Os07g0593200) + TGA/activated NPR1
Outputs: TGA/NPR1/SSN2 complex
Takes place in: nucleoplasm
DNA repair protein SSN2 in the presence of SA complexes with NPR1 and TGA
Where:
  TGA/NPR1/SSN2 complex = complex of TGA/activated NPR1, SSN2 (Os07g0593200)
References, PMID: 25538725

(15) SA binds and activates OsMPK6
Inputs: ST + MPK6(Os10g0533600)
Outputs: activated MPK6
Takes place in: cytosol
SA activates OsMPK6
Where:
  activated MPK6 = complex of ST, MPK6(Os10g0533600)

(16) Phosphorylation of WRKY 45
Inputs: WRKY45 (Os05g0322900) (WRKY45-1)
Outputs: Phosphorylated WRKY 45
Takes place in: cytosol
Activators (+): activated MPK6

(17) Nuclear uptake of phosphorylated WRKY 45
Inputs: Phosphorylated WRKY 45 [cytosol]
Outputs: Phosphorylated WRKY 45 [nucleoplasm]
Phosphorylated WRKY45 transported to the nucleus

(18) Transcription of OSNAC4
Outputs: OsNAC4 (Os01g0816100) (NAC068)
Takes place in: nucleoplasm
Activators (+): Phosphorylated WRKY 45
Phosphorylated WRKY45 promotes the transcription of OsNAC4

(19) Transcription of HSF1
Outputs: HSF1 (Os04g0568700) (HSFB2A)
Takes place in: nucleoplasm
Activators (+): Phosphorylated WRKY 45
Phosphorylated WRKY45 positively regulates the transcription of HSF1

(20) Transcription of WRKY62
Outputs: WRKY62 (Os09g0417800)
Takes place in: nucleoplasm
Activators (+): Phosphorylated WRKY 45
Phosphorylated WRKY45 promotes the transcription of WRKY62

(21) Formation of NIMIN1/NPR1 complex
Inputs: NRR1/NIMI1 like (Os01g0508100) (RH3) + OsNH1/NPR1 like (OS01G0194300)
Outputs: NIMIN1/NPR1 complex
Takes place in: nucleoplasm
In the absence of SA NIMIN1 binds to NPR1
Where:
  NIMIN1/NPR1 complex = complex of NRR1/NIMI1 like (Os01g0508100) (RH3), OsNH1/NPR1 like (OS01G0194300)

(22) Formation of NIMIN1/NPR1/TPL complex
Inputs: NIMIN1/NPR1 complex + TPL
Outputs: NIMIN1/NPR1/TPL complex
Takes place in: nucleoplasm
Where:
  TPL = any of TPL/TPR1 (Os01g0254100), TPL/TPR2
  NIMIN1/NPR1/TPL complex = complex of NIMIN1/NPR1 complex, TPL

(23) Formation of NIMN1/NPR1/TPL/TGA complex
Inputs: TGA2/4 like + NIMIN1/NPR1/TPL complex
Outputs: NIMN1/NPR1/TPL/TGA complex
Takes place in: nucleoplasm
In the absence of SA, NIMIN1 complexes with TPL with the aid of NPR1 and the resulting complex binds to TGA to inactivate it via the transcriptional co-repression activity of TPL
Where:
  NIMN1/NPR1/TPL/TGA complex = complex of TGA2/4 like, NIMIN1/NPR1/TPL complex
References, PMID: 25538725

(24) Cu2+ Salicylic acid activate NPR3/NPR4
Inputs: NPR3 like/NPR4 like + Cu2+ + ST
Outputs: activated NPR3/NPR4
Takes place in: cytosol
In the presence of Cu2+ Salicylic acid activates NPR3/NPR4
Where:
  NPR3 like/NPR4 like = any of OsNH3/OsNH2/NPR3/NPR4 Like (OS01G0767900) (NPR2), OsNH3/OsNH2/NPR3/NPR4 Like (OS03G0667100)
  activated NPR3/NPR4 = complex of Cu2+, ST, NPR3 like/NPR4 like

(25) Proteasomal degradation of OsNH1/NPR1 like
Inputs: OsNH1/NPR1 like (OS01G0194300)
Takes place in: cytosol
Activators (+): activated NPR3/NPR4
The arabidopsis NPR1 (AtNPR1) acts as the central regulator of the salicylic acid (SA) pathway in Arabidopsis, and is regulated by ubiquitin-proteasome system (UPS) system. It has been suggested that SA receptors NPR3 and NPR4 are activated by SA in a concentration dependant manner and thereby bring about the proteosomal-mediated degradation of NPR1. Unlike AtNPR1, the rice OsNPR1 is not regulated by UPS (Matsushita et al. 2013 ) and thus, the roles of these transcriptional co-activators differ in SA-signaling pathways between rice and Arabidopsis. While AtNPR1 acts as coactivator of PR genes, the OSNPR1 is likely to act as a co-repressor of subset of genes (i.e. photosynthetic related genes, Auxin response related genes).

(26) SNI1 dissociates from CBNAC
Inputs: SNI1/CBNAC complex
Outputs: CBNAC like + SNI1 (OS02G0312800)
Takes place in: nucleoplasm
Activators (+): salicylate
In the presence of SA SNI1 dissociates from CBNAC1 and remove the repression of PRI transcription
Where:
  SNI1/CBNAC complex = complex of CBNAC like, SNI1 (OS02G0312800)
  CBNAC like = any of CBNAC like (OS08G0157900), CBNAC like (OS06G0101800)
Next: step 27

(27) Transcription of PR1
Outputs: PR1 like
Takes place in: nucleoplasm
Activators (+): TGA/activated NPR1 | TGA/NPR1/SSN2 complex
Negative regulators: WRKY42 (Os02g0462800) | SNI1/CBNAC complex | NIMN1/NPR1/TPL/TGA complex | WRKY76 (Os09g0417600)
In the absence of SA, NIMIN1/NPR1/TGA complex downregulate the transcriotion of PR1 genes
In the presence of SA activated NPR1/NH1 binds to TGA and the resulting complex promotes transcription of PR1 genes
SSN2, a DNA repair protein has a DNA binding domain which can bind to PR1, and in the presence of SA by complexing with activated NPR1/TGA it promotes the transcription of PR1 its binding to the PR1 (inferred from Arabidopsis thaliana)
WRKY42 negatively regulates the PRI like genes
In the absence of SA SNI1 binds to CBNAC to promote repression of PR1 transcription
WRKY76 is postulated to downregulate defense proteins and compounds
Where:
  PR1 like = any of Os01g0382000, Os02g0786500, Os02g0786900, Os05g0595000, Os05g0595200, Os07g0124900, Os07g0129200, Os10g0191300, Os12g0633400, LOC9266813, OS07G0127600 (Os07g0125000), OS07G0125000, OS07G0125600 (Os07g0125000), OS07G0126401 (Os07g0125000)
References, PMID: 25538725, 25624395, 25431577

(28) Formation of EDS1/PAD4 complex
Inputs: PAD4/EDS1 (OS11G0195500) + PAD4/EDS1 (Os09g0392100)
Outputs: EDS1/PAD4 complex
Takes place in: cytosol
Activators (+): ST

(29) Nuclear uptake of EDs1/PAD4 complex
Inputs: EDS1/PAD4 complex [cytosol]
Outputs: EDS1/PAD4 complex [nucleoplasm]

(30) Transcription of WRKY 76
Outputs: WRKY76 (Os09g0417600)
Takes place in: nucleoplasm
Activators (+): salicylate
SA is postulated to positively regulate the expression of WRKY76
References, PMID: 24043853, 25431577

(31) Homologous recombination DNA repair (BRCA2A like)
Inputs: BRCA2A like + DNA breakage
Outputs: Homologous recombination/ DNA repair
Takes place in: nucleoplasm
Activators (+): salicylate
Pathogen response may cause DNA damage which in the presence of SA can be repired by BRCA2A or RAD51 like genes
Where:
  BRCA2A like = any of BRCA2A like (OS01G0164800), BRCA2A like (OS01G0164900)

(32) Homologous recombiantion DNA repair (RAD51)
Inputs: RAD51 (Os12g0497300) + DNA breakage
Outputs: Homologous recombination/ DNA repair
Takes place in: nucleoplasm
Activators (+): salicylate
Pathogen response may cause DNA damage which in the presence of SA can be repired by BRCA2A or RAD51 like genes

Participating genes (60): CPK5, HSFB2A, LG2, LOC9266813, MPK6, NAC068, NPR1, NPR2, NPR3, OS05G0565900, Os01g0134700, Os01g0164800, Os01g0164900, Os01g0382000, Os01g0750100, Os01g0808100, Os02g0177800, Os02g0312800, Os02g0462800, Os02g0786500, Os02g0786900, Os03g0436300, Os03g0778000, Os03g0823900, Os04g0584600, Os05g0443900, Os05g0583000, Os05g0595000, Os05g0595200, Os06g0101800, Os07g0124900, Os07g0125000, Os07g0129200, Os07g0593200, Os08g0157900, Os09g0309200, Os09g0361500, Os09g0392100, Os10g0191300, Os11g0195500, Os11g0668300, Os11g0669100, Os12g0497300, Os12g0547600, Os12g0556500, Os12g0633400, RH3, TGA2.1, TGA2.2, TGAL11, TGAL4, TIFY10C, TIFY11D, TIFY6B, TPR1, TPR2, WRKY28, WRKY45-1, WRKY62, WRKY76